# MAST-subfamily protein kinase
KEGG ortholog K08789
Symbol: MAST, IREH1
EC: 2.7.11.37

## Diseases
- Early infantile epileptic encephalopathy (H00606)
- Mega-corpus-callosum syndrome with cerebellar hypoplasia and cortical malformations (H02519)

## Functional classification
- KEGG Orthology (KO) > Brite Hierarchies > Protein families: metabolism > Protein kinases
- Enzymes > 2. Transferases > 2.7  Transferring phosphorus-containing groups > 2.7.11  Protein-serine/threonine kinases > 2.7.11.37  MAST-subfamily protein kinase
- Protein kinases > Serine/threonine kinases: AGC group > MAST family [OT]

## Genes in model organisms
- Homo sapiens (human): MAST1, MAST3, MAST2, MAST4
- Mus musculus (house mouse): Mast2, Mast4, Mast3, Mast1
- Drosophila melanogaster (fruit fly): dop
- Caenorhabditis elegans (nematode): kin-4
- Arabidopsis thaliana (thale cress): AT1G45160, AT1G48490, AT3G17850, IRE
- Rattus norvegicus (rat): Mast4, Mast2, Mast1, Mast3
- Danio rerio (zebrafish): mast2, mast4, mast3a, mast3b, mast1b, mast1a
- Oryza sativa japonica (Japanese rice): 4333889, 4352821

## References
- Valiente M et al. Binding of PTEN to specific PDZ domains contributes to PTEN protein stability and phosphorylation by microtubule-associated serine/threonine kinases. J Biol Chem 280:28936-43 (2005) doi:10.1074/jbc.M504761200
- An SWA et al. KIN-4/MAST kinase promotes PTEN-mediated longevity of Caenorhabditis elegans via binding through a PDZ domain. Aging Cell 18:e12906 (2019) doi:10.1111/acel.12906
- Chudinova EM et al. MAST-like protein kinase IREH1 from Arabidopsis thaliana co-localizes with the centrosome when expressed in animal cells. Planta 246:959-969 (2017) doi:10.1007/s00425-017-2742-4
- Lumeng C et al. Interactions between beta 2-syntrophin and a family of microtubule-associated serine/threonine kinases. Nat Neurosci 2:611-7 (1999) doi:10.1038/10165
